Participants:
- (3R)-hydroxy-(17Z,20Z,23Z,26Z)-dotriacontatetraenoyl-CoA [(3R,17Z,20Z,23Z,26Z)-3-hydroxydotriacontatetraenoyl-CoA(4−)]: CHEBI:76432; formula C53H86N7O18P3S, charge -4; SMILES CCCCC/C=C\C/C=C\C/C=C\C/C=C\CCCCCCCCCCCCC[C@@H](O)CC(=O)SCCNC(=O)CCNC(=O)[C@H](O)C(C)(C)COP(=O)([O-])OP(=O)([O-])OC[C@H]1O[C@@H](n2cnc3c(N)ncnc32)[C@H](O)[C@@H]1OP(=O)([O-])[O-]
- (2E,17Z,20Z,23Z,26Z)-dotriacontapentaenoyl-CoA [(2E,17Z,20Z,23Z,26Z)-dotriacontapentaenoyl-CoA(4−)]: CHEBI:76434; formula C53H84N7O17P3S, charge -4; SMILES CCCCC/C=C\C/C=C\C/C=C\C/C=C\CCCCCCCCCCCCC/C=C/C(=O)SCCNC(=O)CCNC(=O)[C@H](O)C(C)(C)COP(=O)([O-])OP(=O)([O-])OC[C@H]1O[C@@H](n2cnc3c(N)ncnc32)[C@H](O)[C@@H]1OP(=O)([O-])[O-]
- H2O [water]: CHEBI:15377; formula H2O, charge 0; SMILES O
Reaction SMILES (left to right): CCCCC/C=C\C/C=C\C/C=C\C/C=C\CCCCCCCCCCCCC[C@@H](O)CC(=O)SCCNC(=O)CCNC(=O)[C@H](O)C(C)(C)COP(=O)([O-])OP(=O)([O-])OC[C@H]1O[C@@H](N2C=NC3=C2N=CN=C3N)[C@H](O)[C@@H]1OP(=O)([O-])[O-]>>CCCCC/C=C\C/C=C\C/C=C\C/C=C\CCCCCCCCCCCCC/C=C/C(=O)SCCNC(=O)CCNC(=O)[C@H](O)C(C)(C)COP(=O)([O-])OP(=O)([O-])OC[C@H]1O[C@@H](N2C=NC3=C2N=CN=C3N)[C@H](O)[C@@H]1OP(=O)([O-])[O-].[H]O[H]
Status: approved, chemically balanced.

Literature: PMID:18554506

These participants make up RHEA:39387: (3R)-hydroxy-(17Z,20Z,23Z,26Z)-dotriacontatetraenoyl-CoA = (2E,17Z,20Z,23Z,26Z)-dotriacontapentaenoyl-CoA + H2O
Gene Ontology function: GO:0080023 (2E)-enoyl-CoA hydratase activity
Specific form of: a (3R)-3-hydroxyacyl-CoA = a (2E)-enoyl-CoA + H2O (RHEA:26526)
